Protoheme biosynthesis in Pasteurella multocida (strain Pm70)

Class: Porphyrin-containing compound metabolism

Sub-pathway: protoheme from protoporphyrin-IX
Step 1 of 1: Ferrochelatase, gene hemH (PM0789), UniProt P57874, EC 4.98.1.1
  heme b + 2 H(+) = protoporphyrin IX + Fe(2+) [RHEA:22584]
  Location: Cytoplasm
  Function: Catalyzes the ferrous insertion into protoporphyrin IX.
  Evidence for the pathway: by sequence model
